Automatic matches of the figure's words to Homo sapiens gene names (unchecked): RHOA, ALK, VAV1, VAV3, RAC1, CDC42, AURKA, HDAC6, HELLS, RHOU, ICOS, MTOR, PLK1

Caption: Signaling pathways aberrantly expressed in PTCLs. The aberrant cytoskeleton dynamics and regulation in PTCLs is sustained by several mechanisms. TCR signaling pathway is often constitutively active in PTCLs leading to an aberrant RhoGTPase signaling cascade and downstream effects. In anaplastic large cell lymphoma (ALCL), the nucleophosmin (NPM)–anaplastic lymphoma kinase (ALK) fusion hyperactivates Rac1 and Cdc42 leading to the constitutive activation of downstream effectors (PAK, Tiam1, WAVE and N-WASP), to the increase of F-actin nucleation and polymerization and to an altered microtubules dynamic. ALK fusion proteins can directly phosphorylate signal transducer and activator of transcription (STAT)3 leading to its localization into the nucleus where, in association with C/EBPB, repress the expression of WASP. Moreover, NPM-ALK directly inhibits RhoA to regulate cytoskeleton tension and directly phosphorylates WASP to promote its proteasome-dependent degradation. In ALK-ALCL subtype, activating mutations affecting cytokine receptors, Janus kinases (JAKs) and STAT3 lead to the constitutive activation of this pathway. The aberrant transcription of lncRNA BlackMamba, of DNA helicase HELLS and a set of genes regulating cytoskeleton architecture (PAK2, RhoU) leads to a reduction in the amount of F-actin. Mutations in the gene encoding RhoA (G17V) is detected in a subset of angioimmunoblastic T cell lymphoma (AITL), peripheral T cell lymphoma (PTCL)-NOS and in adult T cell leukemia (ATLL). This mutation contributes to cellular transformation preventing the activation of wild type RhoA, enhancing the expression of co-stimulatory molecules (ICOS), which in turn contributes to increased PI3K and MAPK signaling and by reducing the formation of stress fibers. Mutations in the gene encoding Vav1 are found in ATLL, in PTCL-NOS and AITL. These mutations lead to the hyperactivation of RhoGTPAses and their downstream targets increasing of F-actin nucleation and polymerization. AURKA is overexpressed in ALK+ and ALK− ALCLs, PTCLs-NOS and cutaneous T-cell lymphomas (CTCLs). Its overexpression leads to hyperactivation of PLK1 and its downstream targets as well as to hyperactivation of HDAC6 and enhanced microtubules stability.
Paper: Cytoskeleton Dynamics in Peripheral T Cell Lymphomas: An Intricate Network Sustaining Lymphomagenesis. Valentina Fragliasso, et al. Front Oncol. 2021;11:643620. PMC8076600, F4
Pathway figure: Cytoskeleton Dynamics in Peripheral T Cell Lymphomas: An Intricate Network Sustaining Lymphomagenesis
